RPRM
Organism: Homo sapiens
Identifier: Q9NS64
Protein name: Protein reprimo

Regulation collected from pathway and interaction resources:
1. Signalling regulators without a cited paper, each activates RPRM: TP53 [Wang]
2. ESR1 (Estrogen receptor) represses transcription of RPRM [ExTRI, NTNU.Curated, PAZAR, DoRothEA confidence D; PMID 19917725]
3. FOXA1 (Hepatocyte nuclear factor 3-alpha) represses transcription of RPRM [ExTRI, NTNU.Curated, PAZAR, TRRUST, DoRothEA confidence A; PMID 19917725]
4. TP53 (Cellular tumor antigen p53) induces transcription of RPRM [GEREDB, KEGG; PMID 11313928]
5. Binding partners, no direction known: CLEC17A [HuRI, IntAct; PMID 32296183]; FATE1 [HuRI, IntAct; PMID 25416956, 32296183]; MS4A4A [HuRI, IntAct; PMID 32296183]; TMEM79 [HuRI, IntAct; PMID 25416956, 32296183]

Intercellular roles and location: cell surface, intracellular, transmembrane, transmembrane predicted